RPL26: innate immunity interactions
Curated in InnateDB. Organism: Homo sapiens.

- RNF2 (RING1B) physically associates with RPL26 (physical association). anti bait coimmunoprecipitation, epithelial cell, prostate gland, PMID 24457600